DDI1 (DNA-damage inducible 1 homolog 1 (S. cerevisiae))
Signalling relations curated in SPIKE. Organism: Homo sapiens.

- Interacts with: UBC [PMID 20059542]; DVL2 (Y2H) [PMID 16189514, 17145710]